Organism: Listeria monocytogenes serotype 4b (strain CLIP80459)

Sub-pathway: L-tryptophan from chorismate
Step 2 of 5: Anthranilate phosphoribosyltransferase, gene trpD (Lm4b_01642), UniProt C1KVS8, EC 2.4.2.18
  N-(5-phospho-beta-D-ribosyl)anthranilate + diphosphate = 5-phospho-alpha-D-ribose 1-diphosphate + anthranilate [RHEA:11768]
  Cofactors: Mg(2+)
  Function: Catalyzes the transfer of the phosphoribosyl group of 5-phosphorylribose-1-pyrophosphate (PRPP) to anthranilate to yield N-(5'-phosphoribosyl)-anthranilate (PRA).
  Evidence for the pathway: by sequence model
Step 3 of 5: N-(5'-phosphoribosyl)anthranilate isomerase, gene trpF (Lm4b_01640), UniProt C1KVS6, EC 5.3.1.24
  N-(5-phospho-beta-D-ribosyl)anthranilate = 1-(2-carboxyphenylamino)-1-deoxy-D-ribulose 5-phosphate [RHEA:21540]
  Evidence for the pathway: by sequence model
Step 4 of 5: Indole-3-glycerol phosphate synthase, gene trpC (Lm4b_01641), UniProt C1KVS7, EC 4.1.1.48
  1-(2-carboxyphenylamino)-1-deoxy-D-ribulose 5-phosphate + H(+) = (1S,2R)-1-C-(indol-3-yl)glycerol 3-phosphate + CO2 + H2O [RHEA:23476]
  Evidence for the pathway: by sequence model
Step 5 of 5: Tryptophan synthase alpha chain, gene trpA (Lm4b_01638), UniProt C1KVS4, EC 4.2.1.20
  (1S,2R)-1-C-(indol-3-yl)glycerol 3-phosphate + L-serine = D-glyceraldehyde 3-phosphate + L-tryptophan + H2O [RHEA:10532]
  Function: The alpha subunit is responsible for the aldol cleavage of indoleglycerol phosphate to indole and glyceraldehyde 3-phosphate.
  Evidence for the pathway: by sequence model
Step 5 of 5: Tryptophan synthase beta chain, gene trpB (Lm4b_01639), UniProt C1KVS5, EC 4.2.1.20
  (1S,2R)-1-C-(indol-3-yl)glycerol 3-phosphate + L-serine = D-glyceraldehyde 3-phosphate + L-tryptophan + H2O [RHEA:10532]
  Cofactors: pyridoxal 5'-phosphate
  Function: The beta subunit is responsible for the synthesis of L-tryptophan from indole and L-serine.
  Evidence for the pathway: by sequence model

Pathway: L-tryptophan biosynthesis (amino-acid biosynthesis) in Listeria monocytogenes serotype 4b (strain CLIP80459).
